Text mining of the figure suggests these Homo sapiens genes: CD80, CTLA4, TRA, TRB, TRD, TRG, IL2, CD86, CD274, PDCD1, RPL17, HAVCR2

Caption: As shown in the figure, immune checkpoint molecules such as CTLA-4, PD-1, PD-L1, and TIM-3 negatively regulate T cell activation and T cell-mediated tumor cell killing. Immune checkpoint inhibitors block these inhibitory signaling pathways, relieve T cell exhaustion, and subsequently restore the capacity of T cells to recognize and clear tumor cells
Paper: Current Status and Evolution of Immunotherapy in Glioma Management. Jiaying Liu, et al. Int J Med Sci. 2026;23(6). PMC13181368, F2
Pathway figure: As shown in the figure, immune checkpoint molecules such as CTLA-4, PD-1, PD-L1, and TIM-3 negatively regulate T cell activation and T cell-mediated tumor cell killing
